# NAT1 (UniProt Q09LL5, HMDBP11522)

Organism: Homo sapiens
General function: Involved in acetyltransferase activity
Domains: Acetyltransf_2 (PF00797)

## Associated metabolites
3-Aminosalicylic acid

## Gene Ontology
Function: catalytic activity; transferase activity; transferase activity, transferring acyl groups; transferase activity, transferring acyl groups other than amino-acyl groups; acyltransferase activity; acetyltransferase activity
Process: metabolic process